iCstr1197FB23 (BioModels MODEL2304270003): Reactions with no subsystem (part 1 of 7)
Organism: Corynebacterium striatum
966 reactions and 412 genes.

- (S)-3-Hydroxyisobutyryl-CoA + H2O -> 3-Hydroxy-2-methylpropanoate + CoA + H+ in the default. 3-hydroxyisobutyryl-CoA hydrolase (EC 3.1.2.4), encoded by I6J27_11705. MetaNetX MNXR137943.
- 3-Hydroxy-2-methylpropanoate + NAD+ -> H+ + S Methylmalonate semialdehyde + NADH in the default. 3 hydroxyacyl CoA dehydrogenase, encoded by I6J27_13080. MetaNetX MNXR100553.
- CoA + S Methylmalonate semialdehyde + NAD+ -> CO2 + NADH + Propanoyl-CoA in the default. Methylmalonate semialdehyde dehydrogenase  acylating, no gene assigned. MetaNetX MNXR101667.
- 3-Methylbutanoic acid (3mb_e) <-> 3-Methylbutanoic acid (3mb_p) in the default. 3-methylbutanoic acid transport via diffusion (extracellular to periplasm), no gene assigned. MetaNetX MNXR94918.
- 3-Methylbutanoic acid (3mb_p) + H+ (h_p) -> 3-Methylbutanoic acid (3mb_c) + H+ (h_c) in the default. H+/Isovalerate symport (periplasm), encoded by I6J27_12150. MetaNetX MNXR94916.
- 3-Methylbutanoic acid + ATP + CoA -> AMP + Isovaleryl-CoA + Diphosphate in the default. Isovaleryl CoA synthetase, no gene assigned.
- 4-Methyl-2-oxopentanoate + CoA + NAD+ <-> CO2 + Isovaleryl-CoA + NADH in the default. 2-oxoisovalerate dehydrogenase (acylating; 4-methyl-2-oxopentaoate) (EC 1.2.1.25), no gene assigned. Rhea 25177, 25178; KEGG R01651; MetaNetX MNXR102172.
- 3-Methylbutanoic acid (3mb_p) + Sodium (na1_p) -> 3-Methylbutanoic acid (3mb_c) + Sodium (na1_c) in the default. Na+/Isovalerate symport (periplasm), encoded by I6J27_12150. MetaNetX MNXR94917.
- 4-aminobenzoyl-glutamate (4abzglu_e) <-> 4-aminobenzoyl-glutamate (4abzglu_p) in the default. P-aminobenzoyl glutamate transport via diffusion (extracellular to periplasm), no gene assigned.
- 4-aminobenzoyl-glutamate (4abzglu_p) + H+ (h_p) -> 4-aminobenzoyl-glutamate (4abzglu_c) + H+ (h_c) in the default. P-aminobenzoyl glutamate:H+ symporter, encoded by I6J27_12315.
- 4-aminobenzoyl-glutamate + H2O <-> 4-Aminobenzoate + L-Glutamate in the default. P-aminobenzoyl-glutamate hydrolase, encoded by I6J27_12310.
- 4-aminobenzoate-glutamate + H2O <-> 4-Aminobenzoate + D-Glutamate + 2 H+ in the default. DACL, no gene assigned.
- 2 Amino 4 hydroxy 6 hydroxymethyl 7 8 dihydropteridine diphosphate + 4-Aminobenzoate -> Dihydropteroate + Diphosphate in the default. Dihydropteroate synthase (EC 2.5.1.15), encoded by I6J27_11070 or I6J27_04940. MetaNetX MNXR143108.
- 2-Oxoglutarate + D-Lysine <-> 6-Amino-2-oxohexanoate + D-Glutamate in the default. D Lysine2 oxoglutarate aminotransferase, no gene assigned. Rhea 30875, 30876; MetaNetX MNXR97506.
- Ala L glu L + H2O <-> L-Alanine + L-Glutamate in the default. Aminopeptidase, encoded by I6J27_08975.
- Ala-Gln + H2O <-> L-Alanine + L-Glutamine in the default. Aminopeptidase, encoded by I6J27_08975.
- Ala L asp L + H2O <-> L-Alanine + L-Aspartate in the default. Aminopeptidase, encoded by I6J27_08975.
- H2O + H+ + Met L ala L C8H16N2O3S <-> L-Alanine + L-Methionine in the default. Aminopeptidase, encoded by I6J27_08975.
- Ala-L-Thr-L + H2O <-> L-Alanine + L-Threonine in the default. Aminopeptidase, encoded by I6J27_08975.
- L-alanylglycine + H2O <-> L-Alanine + Glycine in the default. Aminopeptidase, encoded by I6J27_08975.
- Ala-Leu + H2O <-> L-Alanine + L-Leucine in the default. Aminopeptidase, encoded by I6J27_08975.
- Ala-His + H2O <-> L-Alanine + L-Histidine in the default. Aminopeptidase, encoded by I6J27_08975.
- L-Cysteine + Dethiobiotin <-> L-Alanine + Biotin + 2 H+ in the default. Biotin synthase (ala-L producing), encoded by I6J27_02750. MetaNetX MNXR96341.
- 0.000223 10-Formyltetrahydrofolate + 0.513689 L-Alanine + 0.000223 S-Adenosyl-L-methionine + 0.295792 L-Arginine + 0.241055 L-Asparagine + 0.241055 L-Aspartate + 54.1248 ATP + 0.005205 Calcium + 0.005205 Chloride + 0.000576 CoA + 0.0001 Co2+ + 0.133508 CTP + 0.000709 Copper + 0.09158 L-Cysteine + 0.026166 DATP + 0.027017 DCTP + 0.027017 DGTP + 0.026166 DTTP + 0.000223 FAD + 0.006715 Fe2+ + 0.007808 Iron (Fe3+) + 0.26316 L-Glutamine + 0.26316 L-Glutamate + 0.612638 Glycine + 0.215096 GTP + 48.6015 H2O + 0.094738 L-Histidine + 0.290529 L-Isoleucine + 0.195193 Potassium + 0.450531 L-Leucine + 0.343161 L-Lysine + 0.153686 L-Methionine + 0.008675 Magnesium + 0.000223 5,10-Methylenetetrahydrofolate + 0.000691 Manganese + 0.0001 Menaquinol 8 + 0.001831 NAD+ + 0.000447 NADP+ + 0.185265 L-Phenylalanine + 0.221055 L-Proline + 0.000223 Pyridoxal 5'-phosphate + 0.000223 Riboflavin + 0.215792 L-Serine + 0.004338 Sulfate + 0.000223 5,6,7,8-Tetrahydrofolate + 0.000223 Thiamine diphosphate + 0.253687 L-Threonine + 0.056843 L-Tryptophan + 0.137896 L-Tyrosine + 0.1 Undecaprenyl-diphospho-N-acetylmuramoyl-(N-acetylglucosamine)-L-ala-D-glu-meso-2,6-diaminopimeloyl-D-ala-D-ala + 0.144104 UTP + 0.423162 L-Valine + 0.000341 Zinc -> 53.95 ADP + 53.95 H+ + 53.9457 Phosphate + 0.773903 Diphosphate in the default. Growth, no gene assigned.
- Biotin (btn_c) <-> Biotin (btn_e) in the default. Release of biotin across the basolatral membrane, no gene assigned. Rhea 28458, 28459; MetaNetX MNXR96333.
- ATP + Biotin + H2O -> ADP + Biotin + H+ + Phosphate in the default. Biotin ABC transporter, encoded by I6J27_08185.
- Dethiobiotin + 2 Sulfur <-> Biotin + Hydrogen sulfide + H+ in the default. Biotin synthase (EC 2.8.1.6), encoded by I6J27_02750. MetaNetX MNXR138148.
- Hydrogen sulfide + 2 O2 -> H+ + Sulfate in the default. Hydrogen sulfide oxidation, spontaneous (no gene). MetaNetX MNXR100493.
- Hydrogen sulfide (h2s_c) <-> Hydrogen sulfide (h2s_e) in the default. H2s transport (diffusion), spontaneous (no gene). MetaNetX MNXR100494.
- Biotin (btn_e) + H+ (h_e) -> Biotin (btn_c) + H+ (h_c) in the default. Biotin uptake, encoded by I6J27_08185. MetaNetX MNXR96334.
- Gly-Leu + H2O <-> Glycine + L-Leucine in the default. Gly-Leu aminopeptidase, encoded by I6J27_08975.
- Gly asn L + H2O <-> L-Asparagine + Glycine in the default. Aminopeptidase, encoded by I6J27_08975.
- Gly asp L + H2O <-> L-Aspartate + Glycine in the default. Aminopeptidase, encoded by I6J27_08975.
- L-Aspartate + Fumarate -> Iminoaspartate + Succinate in the default. L-aspartate oxidase (EC 1.5.99), encoded by I6J27_12060. Rhea 30043, 30044; MetaNetX MNXR96093.
- 2 H+ + Menaquinone 8 + Succinate -> Fumarate + 2 H+ + Menaquinol 8 in the default. Fumarate reductase / succinate dehydrogenase (irreversible) (periplasmic, membrane potential dissipating), encoded by I6J27_01235 and I6J27_01240 and I6J27_01245. MetaNetX MNXR99638.
- Fumarate (fum_p) + Succinate (succ_c) <-> Fumarate (fum_c) + Succinate (succ_p) in the default. Succinate:fumarate antiporter (periplasm), encoded by I6J27_09265 or I6J27_09585 or I6J27_00750. Rhea 29323, 29324; MetaNetX MNXR104633.
- L-Aspartate (asp__L_p) + Succinate (succ_c) <-> L-Aspartate (asp__L_c) + Succinate (succ_p) in the default. Succinate:aspartate antiporter (periplasm), encoded by I6J27_09265 or I6J27_00750. Rhea 29343, 29344; MetaNetX MNXR104611.
- 2-keto-4-methylthiobutyrate + L-Aspartate -> L-Methionine + Oxaloacetate in the default. 2 keto 4 methylthiobutyrate transamination, no gene assigned. MetaNetX MNXR105129.
- Gly-Met + H2O <-> Glycine + L-Methionine in the default. Aminopeptidase, encoded by I6J27_08975.
- Gly-Gln + H2O <-> L-Glutamine + Glycine in the default. Aminopeptidase, encoded by I6J27_08975.
- D-Fructose 6-phosphate + L-Glutamine -> D-Glucosamine 6-phosphate + L-Glutamate in the default. Glutamine-fructose-6-phosphate transaminase (EC 2.6.1.16), encoded by I6J27_00020. MetaNetX MNXR100107.
- Gly glu L + H2O <-> L-Glutamate + Glycine in the default. Aminopeptidase, encoded by I6J27_08975.
- ATP + L-Glutamate + TRNA (Glu) -> AMP + L-Glutamyl-tRNA(Glu) + Diphosphate in the default. Glutamyl-tRNA synthetase, encoded by I6J27_10200.
- 2-Oxoglutarate + L-Lysine <-> L 2 Aminoadipate 6 semialdehyde + L-Glutamate in the default. R00457, no gene assigned.
- L-Glutamate + O-Phospho-L-serine + H+ -> N-(1-amino-1-carboxy-2-ethyl)-glutamic acid + Phosphate in the default. N-(1-amino-1-carboxy-2-ethyl)-glutamic acid Synthase, encoded by I6J27_00610.
- H2O + N-(1-amino-1-carboxy-2-ethyl)-glutamic acid + NAD+ -> 2,3-diaminopropionate + 2-Oxoglutarate + 3 H+ + NADH in the default. DAPAS, no gene assigned.
- 2,3-diaminopropionate + H2O + H+ -> 2 Ammonium + Pyruvate in the default. 2,3-diaminopropionate amonnia lyase (EC 4.3.1.15), no gene assigned. Rhea 22084, 22085; KEGG R00195; MetaNetX MNXR97138.
- 2 H+ + Pyruvate + Thiamine diphosphate -> 2-(alpha-Hydroxyethyl)thiamine diphosphate + CO2 in the default. Pyruvate acetaldehydetransferase (decarboxylating), encoded by I6J27_12730.
- 2-(alpha-Hydroxyethyl)thiamine diphosphate + 2-Oxobutanoate -> (S)-2-Aceto-2-hydroxybutanoate + H+ + Thiamine diphosphate in the default. 2-aceto-2-hydroxybutanoate synthase, encoded by I6J27_12730.
- (S)-2-Aceto-2-hydroxybutanoate + H+ + NADPH <-> (R)-2,3-Dihydroxy-3-methylpentanoate + NADP+ in the default. Ketol-acid reductoisomerase (2-Acetolactate) (EC 1.1.1.86), encoded by I6J27_10365. Rhea 13493, 13494; MetaNetX MNXR100902.
- Hydroxy ethyl Thiamin diphosphate + Lipoamide <-> S-Acetyldihydrolipoamide + Thiamine diphosphate + 2 H+ in the default. 2-alpha-Hydroxyethylthiamine diphosphate lipoamide, no gene assigned.
- S-Acetyldihydrolipoamide + CoA <-> Acetyl-CoA + Dihydrolipoamide in the default. Pyruvate dehydrogenase (dihydrolipoamide) reversible (EC 2.3.1.12, 2.3.1.168), encoded by I6J27_07155. MetaNetX MNXR102430.
- Acetyl-CoA + Hexanoyl-CoA (n-C6:0CoA) <-> 3-Oxooctanoyl-CoA + CoA in the default. Acetyl-CoA C-acyltransferase (hexanoyl-CoA) (r) (EC 2.3.1.9), no gene assigned. MetaNetX MNXR95197.
- Acetyl-CoA + Butyrate (n-C4:0) -> Acetate + Butanoyl-CoA in the default. Acetyl-CoA:butyrate-CoA transferase (EC 2.8.3.8), no gene assigned. MetaNetX MNXR96217.
- Butanoyl-CoA <-> Isobutyryl-CoA in the default. Isobutyryl-CoA mutase (EC 5.4.99.13), no gene assigned. Rhea 13141, 13142; KEGG R01181; MetaNetX MNXR100777.
- 2 Isobutyryl-CoA + O2 -> 2 2-Methylprop-2-enoyl-CoA + 2 H2O in the default. Acyl CoA dehydrogenase  isobutyryl CoA (EC 1.3.99.2), no gene assigned. MetaNetX MNXR95362.
- Acetyl-CoA + 8 H+ + 3 Malonyl CoA + 6 NADPH -> 3 CO2 + 4 CoA + 2 H2O + 6 NADP+ + Octanoate (n-C8:0) in the default. Fatty acid synthase  n C80   lumped reaction (EC 2.3.1.85), encoded by I6J27_05235 or I6J27_05680. MetaNetX MNXR99416.
- Acyl carrier protein + ATP + Octanoate (n-C8:0) -> AMP + Octanoyl-ACP (n-C8:0ACP) + Diphosphate + H+ in the default. Acyl-[acyl-carrier-protein] synthetase  (n-C8:0) (EC 6.2.1.), no gene assigned. MetaNetX MNXR95148.
- H2O + Octanoyl-ACP (n-C8:0ACP) -> Acyl carrier protein + Octanoate (n-C8:0) in the default. Fatty-acyl-ACP hydrolase (EC 3.1.2.21), encoded by I6J27_11235. MetaNetX MNXR99125.
- 3 H+ + Malonyl CoA + 2 NADPH + Octanoate (n-C8:0) -> CO2 + CoA + Decanoate (n-C10:0) + H2O + 2 NADP+ in the default. Fatty acid synthase  n C100 (EC 2.3.1.85), encoded by I6J27_05235 or I6J27_05680. MetaNetX MNXR99382.
- Decanoate (n-C10:0) + 3 H+ + Malonyl CoA + 2 NADPH -> CO2 + CoA + Dodecanoate (n-C12:0) + H2O + 2 NADP+ in the default. Fatty acid synthase  n C120 (EC 2.3.1.85), encoded by I6J27_05235 or I6J27_05680. MetaNetX MNXR99386.
- 2-Acyl-sn-glycero-3-phosphoethanolamine (n-C12:0) + ATP + Dodecanoate (n-C12:0) -> AMP + Phosphatidylethanolamine (didodecanoyl, n-C12:0) + Diphosphate in the default. 2-acyl-glycerophospho-ethanolamine acyltransferase (n-C12:0), no gene assigned. MetaNetX MNXR94757.
- ATP + H2O + Phosphatidylethanolamine (didodecanoyl, n-C12:0) -> ADP + H+ + Phosphatidylethanolamine (didodecanoyl, n-C12:0) + Phosphate in the default. Phosphatidylethanolamine transport via ABC system (n-C12:0, periplasm), encoded by I6J27_09280 or I6J27_06510. MetaNetX MNXR102441.
- H2O + Phosphatidylethanolamine (didodecanoyl, n-C12:0) -> 2-Acyl-sn-glycero-3-phosphoethanolamine (n-C12:0) + Dodecanoate (n-C12:0) + H+ in the default. Phospholipase A1 (phosphatidylethanolamine, n-C12:0) (periplasm), no gene assigned. MetaNetX MNXR102974.
- 2-Acyl-sn-glycero-3-phosphoethanolamine (n-C12:0) (2agpe120_p) -> 2-Acyl-sn-glycero-3-phosphoethanolamine (n-C12:0) (2agpe120_c) in the default. 2-Acyl-sn-glycero-3-phosphoethanolamine (n-C12:0) transporter via facilitated diffusion (periplasm), no gene assigned. MetaNetX MNXR94750.
- ATP + CoA + Dodecanoate (n-C12:0) + H+ -> AMP + Dodecanoyl-CoA (n-C12:0CoA) + H+ + Diphosphate in the default. Fatty-acid-CoA ligase (dodecanoate transport via vectoral Co-A coupling), encoded by I6J27_01040 or I6J27_01055. MetaNetX MNXR99144.
- Dodecanoyl-CoA (n-C12:0CoA) + H2O -> CoA + Dodecanoate (n-C12:0) + H+ in the default. Fatty-acid-CoA thioesterase (dodecanoate) (EC 3.1.2.2), encoded by I6J27_08755. MetaNetX MNXR99128.
- 2-Acyl-sn-glycero-3-phosphoglycerol (n-C12:0) + ATP + Dodecanoate (n-C12:0) -> AMP + Phosphatidylglycerol (didodecanoyl, n-C12:0) + Diphosphate in the default. 2-acyl-glycerophospho-glycerol acyltransferase (n-C12:0), no gene assigned. MetaNetX MNXR94771.
- ATP + H2O + Phosphatidylglycerol (didodecanoyl, n-C12:0) -> ADP + H+ + Phosphatidylglycerol (didodecanoyl, n-C12:0) + Phosphate in the default. Phosphatidylglycerol transport via ABC system (n-C12:0, periplasm), encoded by I6J27_09280 or I6J27_06510. MetaNetX MNXR102516.
- H2O + Phosphatidylglycerol (didodecanoyl, n-C12:0) -> 2-Acyl-sn-glycero-3-phosphoglycerol (n-C12:0) + Dodecanoate (n-C12:0) + H+ in the default. Phospholipase A1 (phosphatidylglycerol, n-C12:0) (periplasm), no gene assigned. MetaNetX MNXR102981.
- 2-Acyl-sn-glycero-3-phosphoglycerol (n-C12:0) (2agpg120_p) -> 2-Acyl-sn-glycero-3-phosphoglycerol (n-C12:0) (2agpg120_c) in the default. 2-Acyl-sn-glycero-3-phosphoglycerol (n-C12:0) transporter via facilitated diffusion (periplasm), no gene assigned. MetaNetX MNXR94764.
- Dodecanoate (n-C12:0) + 3 H+ + Malonyl CoA + 2 NADPH -> CO2 + CoA + H2O + 2 NADP+ + Tetradecanoate (n-C14:0) in the default. Fatty acid synthase  n C140 (EC 2.3.1.85), encoded by I6J27_05235 or I6J27_05680. MetaNetX MNXR99390.
- 2-Acyl-sn-glycero-3-phosphoglycerol (n-C14:0) + ATP + Tetradecanoate (n-C14:0) -> AMP + Phosphatidylglycerol (ditetradecanoyl, n-C14:0) + Diphosphate in the default. 2-acyl-glycerophospho-glycerol acyltransferase (n-C14:0), no gene assigned. MetaNetX MNXR94772.
- ATP + H2O + Phosphatidylglycerol (ditetradecanoyl, n-C14:0) -> ADP + H+ + Phosphatidylglycerol (ditetradecanoyl, n-C14:0) + Phosphate in the default. Phosphatidylglycerol transport via ABC system (n-C14:0, periplasm), encoded by I6J27_09280 or I6J27_06510. MetaNetX MNXR102517.
- H2O + Phosphatidylglycerol (ditetradecanoyl, n-C14:0) -> 2-Acyl-sn-glycero-3-phosphoglycerol (n-C14:0) + H+ + Tetradecanoate (n-C14:0) in the default. Phospholipase A1 (phosphatidylglycerol, n-C14:0) (periplasm), no gene assigned. MetaNetX MNXR102982.
- 2-Acyl-sn-glycero-3-phosphoglycerol (n-C14:0) (2agpg140_p) -> 2-Acyl-sn-glycero-3-phosphoglycerol (n-C14:0) (2agpg140_c) in the default. 2-Acyl-sn-glycero-3-phosphoglycerol (n-C14:0) transporter via facilitated diffusion (periplasm), no gene assigned. MetaNetX MNXR94765.
- ATP + CoA + H+ + Tetradecanoate (n-C14:0) -> AMP + H+ + Diphosphate + Tetradecanoyl-CoA (n-C14:0CoA) in the default. Fatty-acid-CoA ligase (tetradecanoate transport via vectoral Co-A coupling), encoded by I6J27_01040 or I6J27_01055. MetaNetX MNXR99147.
- H2O + Tetradecanoyl-CoA (n-C14:0CoA) -> CoA + H+ + Tetradecanoate (n-C14:0) in the default. Fatty-acid-CoA thioesterase (tetradecanoate) (EC 3.1.2.2), encoded by I6J27_08755 or I6J27_05240. MetaNetX MNXR99129.
- ATP + CoA + Tetradecanoate (n-C14:0) -> AMP + Diphosphate + Tetradecanoyl-CoA (n-C14:0CoA) in the default. Fatty acid  CoA ligase  tetradecanoate, encoded by I6J27_01040. MetaNetX MNXR99145.
- ATP + 7 CoA + 6 FAD + 6 H2O + 6 NAD+ + Tetradecanoate (n-C14:0) -> 7 Acetyl-CoA + AMP + 6 FADH2 + 18 H+ + 6 NADH + Diphosphate in the default. Fatty acid oxidation (tetradecanoate), encoded by I6J27_03690. MetaNetX MNXR99245.
- Acetyl-CoA + D-Glucosamine 1-phosphate -> N-Acetyl-D-glucosamine 1-phosphate + CoA + H+ in the default. Glucosamine-1-phosphate N-acetyltransferase (EC 2.3.1.157, 2.3.1.4), no gene assigned. MetaNetX MNXR99841.
- N-Acetyl-D-glucosamine 6-phosphate <-> N-Acetyl-D-glucosamine 1-phosphate in the default. Phosphoacetylglucosamine mutase (EC 5.4.2.3), encoded by I6J27_00040. MetaNetX MNXR95250.
- N-Acetyl-D-glucosamine 1-phosphate + H+ + UTP -> Diphosphate + UDP-N-acetyl-D-glucosamine in the default. UDP-N-acetylglucosamine diphosphorylase (EC 2.7.7.23), encoded by I6J27_11595. MetaNetX MNXR105033.
- Undecaprenyl-diphospho-N-acetylmuramoyl-L-alanyl-gamma-D-glutamyl-L-lysyl-D-alanyl-D-alanine + UDP-N-acetyl-D-glucosamine -> H+ + Undecaprenyl-diphospho-N-acetylmuramoyl-(N-acetylglucosamine)-L-alanyl-gamma-D-glutamyl-L-lysyl-D-alanyl-D-alanine + UDP in the default. UDP-N-acetylglucosamine-N-acetylmuramyl-(pentapeptide)pyrophosphoryl-undecaprenol N-acetylglucosamine transferase (EC 2.4.1.227), encoded by I6J27_07365. Rhea 23192, 23193; KEGG R05662, R06173; MetaNetX MNXR105036.
- Undecaprenyl-diphospho-N-acetylmuramoyl-L-alanyl-gamma-D-glutamyl-L-lysyl-D-alanyl-D-alanine + UDP-N-acetyl-D-glucosamine <-> Undecaprenyl-diphospho-N-acetylmuramoyl-(N-acetylglucosamine)-L-alanyl-gamma-D-glutamyl-L-lysyl-D-alanyl-D-alanine + UDP + H+ in the default. UDP-N-acetylglucosamine-N-acetylmuramyl-(pentapeptide)pyrophosphoryl-undecaprenol N-acetylglucosamine transferase, no gene assigned.
- Acetyl-CoA + Hexanoate (n-C6:0) -> Acetate + Hexanoyl-CoA (n-C6:0CoA) in the default. Acetyl-CoA:hexanoate-CoA transferase (EC 2.8.3.8), no gene assigned. MetaNetX MNXR100751.
- H2O + Hexanoyl-CoA (n-C6:0CoA) -> CoA + H+ + Hexanoate (n-C6:0) in the default. Fatty-acid-CoA thioesterase (hexanoate), encoded by I6J27_08755. MetaNetX MNXR99139.
- Acetyl-CoA + 23 H+ + 8 Malonyl CoA + 16 NADPH -> 8 CO2 + 9 CoA + 7 H2O + 16 NADP+ + Octadecanoate (n-C18:0) in the default. B-ketoacyl synthetase (octadecanoate) (EC 2.3.1.41), encoded by I6J27_06180. MetaNetX MNXR100911.
- 2-Acyl-sn-glycero-3-phosphoglycerol (n-C18:0) + ATP + Octadecanoate (n-C18:0) -> AMP + Phosphatidylglycerol (dioctadecanoyl, n-C18:0) + Diphosphate in the default. 2-acyl-glycerophospho-glycerol acyltransferase (n-C18:0), no gene assigned. MetaNetX MNXR94776.
- ATP + H2O + Phosphatidylglycerol (dioctadecanoyl, n-C18:0) -> ADP + H+ + Phosphatidylglycerol (dioctadecanoyl, n-C18:0) + Phosphate in the default. Phosphatidylglycerol transport via ABC system (n-C18:0, periplasm), encoded by I6J27_09280 or I6J27_06510. MetaNetX MNXR102521.
- H2O + Phosphatidylglycerol (dioctadecanoyl, n-C18:0) -> 2-Acyl-sn-glycero-3-phosphoglycerol (n-C18:0) + H+ + Octadecanoate (n-C18:0) in the default. Phospholipase A1 (phosphatidylglycerol, n-C18:0) (periplasm), no gene assigned. MetaNetX MNXR102986.
- 2-Acyl-sn-glycero-3-phosphoglycerol (n-C18:0) (2agpg180_p) -> 2-Acyl-sn-glycero-3-phosphoglycerol (n-C18:0) (2agpg180_c) in the default. 2-Acyl-sn-glycero-3-phosphoglycerol (n-C18:0) transporter via facilitated diffusion (periplasm), no gene assigned. MetaNetX MNXR94769.
- ATP + CoA + H+ + Octadecanoate (n-C18:0) -> AMP + H+ + Diphosphate + Stearoyl-CoA (n-C18:0CoA) in the default. Fatty-acid-CoA ligase (octadecanoate transport via vectoral Co-A coupling), encoded by I6J27_01040 or I6J27_01055. Rhea 51720, 51721; MetaNetX MNXR99167.
- ATP + 9 CoA + 8 FAD + 8 H2O + 8 NAD+ + Octadecanoate (n-C18:0) -> 9 Acetyl-CoA + AMP + 8 FADH2 + 24 H+ + 8 NADH + Diphosphate in the default. Fatty acid oxidation (octadecanoate), encoded by I6J27_03690. MetaNetX MNXR99259.
- Acetyl-CoA + 22 H+ + 8 Malonyl CoA + 15 NADPH -> 8 CO2 + 9 CoA + 7 H2O + 15 NADP+ + Octadecenoate (n-C18:1) in the default. B-ketoacyl synthetase (n-C18:1), encoded by I6J27_06180. MetaNetX MNXR100915.
- 2-Acyl-sn-glycero-3-phosphoglycerol (n-C18:1) + ATP + Octadecenoate (n-C18:1) -> AMP + Phosphatidylglycerol (dioctadec-11-enoyl, n-C18:1) + Diphosphate in the default. 2-acyl-glycerophospho-glycerol acyltransferase (n-C18:1), no gene assigned. MetaNetX MNXR94777.
- ATP + H2O + Phosphatidylglycerol (dioctadec-11-enoyl, n-C18:1) -> ADP + H+ + Phosphatidylglycerol (dioctadec-11-enoyl, n-C18:1) + Phosphate in the default. Phosphatidylglycerol transport via ABC system (n-C18:1, periplasm), encoded by I6J27_09280 or I6J27_06510. MetaNetX MNXR102524.
- H2O + Phosphatidylglycerol (dioctadec-11-enoyl, n-C18:1) -> 2-Acyl-sn-glycero-3-phosphoglycerol (n-C18:1) + H+ + Octadecenoate (n-C18:1) in the default. Phospholipase A1 (phosphatidylglycerol, n-C18:1) (periplasm), no gene assigned. MetaNetX MNXR102987.
- 2-Acyl-sn-glycero-3-phosphoglycerol (n-C18:1) (2agpg181_p) -> 2-Acyl-sn-glycero-3-phosphoglycerol (n-C18:1) (2agpg181_c) in the default. 2-Acyl-sn-glycero-3-phosphoglycerol (n-C18:1) transporter via facilitated diffusion (periplasm), no gene assigned. MetaNetX MNXR94770.
- ATP + CoA + H+ + Octadecenoate (n-C18:1) -> AMP + H+ + Octadecenoyl-CoA (n-C18:1CoA) + Diphosphate in the default. Fatty-acid-CoA ligase (octadecenoate transport via vectoral Co-A coupling), encoded by I6J27_01040 or I6J27_01055. MetaNetX MNXR99173.
- Octadecenoyl-CoA (n-C18:1CoA) <-> Trans-Octadec-2-enoyl-CoA in the default. 3-cis-2-trans-enoyl-CoA isomerase (EC 5.3.3.8), encoded by I6J27_03705. MetaNetX MNXR96942.
- (S)-3-Hydroxyoctadecanoyl-CoA <-> H2O + Trans-Octadec-2-enoyl-CoA in the default. 3-hydroxyacyl-CoA dehydratase (3-hydroxyoctadecanoyl-CoA) (EC 4.2.1.134, 4.2.1.17), encoded by I6J27_03695 or I6J27_03705. MetaNetX MNXR97893.
- H2O + Octadecenoyl-CoA (n-C18:1CoA) -> CoA + H+ + Octadecenoate (n-C18:1) in the default. Fatty-acid-CoA thioesterase (octadecenoate), encoded by I6J27_08755. MetaNetX MNXR99134.
- ATP + CoA + Octadecenoate (n-C18:1) -> AMP + Octadecenoyl-CoA (n-C18:1CoA) + Diphosphate in the default. Fatty acid  CoA ligase  octadecenoate, encoded by I6J27_01040. MetaNetX MNXR99168.
- ATP + 9 CoA + 7 FAD + 8 H2O + 8 NAD+ + Octadecenoate (n-C18:1) -> 9 Acetyl-CoA + AMP + 7 FADH2 + 22 H+ + 8 NADH + Diphosphate in the default. FAO10, encoded by I6J27_03690. MetaNetX MNXR99246.
- Acetyl-CoA + 17 H+ + 6 Malonyl CoA + 12 NADPH -> 6 CO2 + 7 CoA + 5 H2O + 12 NADP+ + Tetradecanoate (n-C14:0) in the default. B-ketoacyl synthetase (n-C14:0) (EC 2.3.1.41), encoded by I6J27_06180. MetaNetX MNXR100917.
- 3 H+ + Malonyl CoA + 2 NADPH + Tetradecanoate (n-C14:0) -> CO2 + CoA + H2O + Hexadecanoate (n-C16:0) + 2 NADP+ in the default. Fatty acid synthase  n C160 (EC 2.3.1.85), encoded by I6J27_05235 or I6J27_05680. MetaNetX MNXR99396.
- ATP + 8 CoA + 7 FAD + 7 H2O + Hexadecanoate (n-C16:0) + 7 NAD+ -> 8 Acetyl-CoA + AMP + 7 FADH2 + 21 H+ + 7 NADH + Diphosphate in the default. Fatty acid oxidation (n-C16:0), encoded by I6J27_03690. MetaNetX MNXR99257.
- Acetyl-CoA + 19 H+ + 7 Malonyl CoA + 13 NADPH -> 7 CO2 + 8 CoA + 6 H2O + Hexadecenoate (n-C16:1) + 13 NADP+ in the default. B-ketoacyl synthetase (n-C16:1), encoded by I6J27_06180. MetaNetX MNXR100923.
- 2-Acyl-sn-glycero-3-phosphoethanolamine (n-C16:1) + ATP + Hexadecenoate (n-C16:1) -> AMP + Phosphatidylethanolamine (dihexadec-9enoyl, n-C16:1) + Diphosphate in the default. 2-acyl-glycerophospho-ethanolamine acyltransferase (n-C16:1), no gene assigned. MetaNetX MNXR94761.
- ATP + H2O + Phosphatidylethanolamine (dihexadec-9enoyl, n-C16:1) -> ADP + H+ + Phosphatidylethanolamine (dihexadec-9enoyl, n-C16:1) + Phosphate in the default. Phosphatidylethanolamine transport via ABC system (n-C16:1, periplasm), encoded by I6J27_09280 or I6J27_06510. MetaNetX MNXR102445.
- H2O + Phosphatidylethanolamine (dihexadec-9enoyl, n-C16:1) -> 2-Acyl-sn-glycero-3-phosphoethanolamine (n-C16:1) + H+ + Hexadecenoate (n-C16:1) in the default. Phospholipase A1 (phosphatidylethanolamine, n-C16:1) (periplasm), no gene assigned. MetaNetX MNXR102978.
- 2-Acyl-sn-glycero-3-phosphoethanolamine (n-C16:1) (2agpe161_p) -> 2-Acyl-sn-glycero-3-phosphoethanolamine (n-C16:1) (2agpe161_c) in the default. 2-Acyl-sn-glycero-3-phosphoethanolamine (n-C16:1) transporter via facilitated diffusion (periplasm), no gene assigned. MetaNetX MNXR94754.
- ATP + CoA + H+ + Hexadecenoate (n-C16:1) -> AMP + H+ + Hexadecenoyl-CoA (n-C16:1CoA) + Diphosphate in the default. Fatty-acid-CoA ligase (hexadecenoate transport via vectoral Co-A coupling), encoded by I6J27_01040 or I6J27_01055. MetaNetX MNXR99158.
- Hexadecenoyl-CoA (n-C16:1CoA) <-> Trans-Hexadec-2-enoyl-CoA in the default. 3-cis-2-trans-enoyl-CoA isomerase (EC 5.3.3.8), encoded by I6J27_03705. MetaNetX MNXR96941.
- H2O + Hexadecenoyl-CoA (n-C16:1CoA) -> CoA + H+ + Hexadecenoate (n-C16:1) in the default. Fatty-acid-CoA thioesterase (hexadecenoate), encoded by I6J27_08755 or I6J27_05240. MetaNetX MNXR99132.
- 2-Acyl-sn-glycero-3-phosphoglycerol (n-C16:1) + ATP + Hexadecenoate (n-C16:1) -> AMP + Phosphatidylglycerol (dihexadec-9-enoyl, n-C16:1) + Diphosphate in the default. 2-acyl-glycerophospho-glycerol acyltransferase (n-C16:1), no gene assigned. MetaNetX MNXR94775.
- ATP + H2O + Phosphatidylglycerol (dihexadec-9-enoyl, n-C16:1) -> ADP + H+ + Phosphatidylglycerol (dihexadec-9-enoyl, n-C16:1) + Phosphate in the default. Phosphatidylglycerol transport via ABC system (n-C16:1, periplasm), encoded by I6J27_09280 or I6J27_06510. MetaNetX MNXR102520.
- H2O + Phosphatidylglycerol (dihexadec-9-enoyl, n-C16:1) -> 2-Acyl-sn-glycero-3-phosphoglycerol (n-C16:1) + H+ + Hexadecenoate (n-C16:1) in the default. Phospholipase A1 (phosphatidylglycerol, n-C16:1) (periplasm), no gene assigned. MetaNetX MNXR102985.
- 2-Acyl-sn-glycero-3-phosphoglycerol (n-C16:1) (2agpg161_p) -> 2-Acyl-sn-glycero-3-phosphoglycerol (n-C16:1) (2agpg161_c) in the default. 2-Acyl-sn-glycero-3-phosphoglycerol (n-C16:1) transporter via facilitated diffusion (periplasm), no gene assigned. MetaNetX MNXR94768.
- ATP + CoA + Hexadecenoate (n-C16:1) -> AMP + Hexadecenoyl-CoA (n-C16:1CoA) + Diphosphate in the default. Fatty acid  CoA ligase  hexadecenoate, encoded by I6J27_01040. MetaNetX MNXR99156.
- ATP + 8 CoA + 6 FAD + 7 H2O + Hexadecenoate (n-C16:1) + 7 NAD+ -> 8 Acetyl-CoA + AMP + 6 FADH2 + 19 H+ + 7 NADH + Diphosphate in the default. FAO11, encoded by I6J27_03690. MetaNetX MNXR99247.
- Acetyl-CoA + 20 H+ + 7 Malonyl CoA + 14 NADPH -> 7 CO2 + 8 CoA + 6 H2O + Hexadecanoate (n-C16:0) + 14 NADP+ in the default. B-ketoacyl synthetase (palmitate, n-C16:0) (EC 2.3.1.41, 2.3.1.85), encoded by I6J27_06180. MetaNetX MNXR100924.
- 3 H+ + Hexadecanoate (n-C16:0) + Malonyl CoA + 2 NADPH -> CO2 + CoA + H2O + 2 NADP+ + Octadecanoate (n-C18:0) in the default. Fatty acid synthase  n C180 (EC 2.3.1.85), encoded by I6J27_05235 or I6J27_05680. MetaNetX MNXR99402.